(+)-Pseudoephedrine (cpd01785) in ModelSEED biochemistry

formula C10H16NO, charge 1, mass 166.0; SMILES C[NH2+][C@@H](C)[C@@H](O)c1ccccc1; InChIKey KWGRBVOPPLSCSI-WCBMZHEXSA-O

Synonyms: (+)-(1S,2S)-pseudoephedrine; (+)-threo-ephedrine; (1S,2S)-(+)-pseudoephedrine; (1S,2S)-2-(methylamino)-1-phenylpropan-1-ol; (1S,2S)-pseudoephedrine; (1S,2S)-1-hydroxy-N-methyl-1-phenylpropan-2-aminium; Pseudoephedrine; pseudoephedrine

KEGG C02765; MetaCyc CPD-9954; ChEBI 132296

Formed in:
- S-Adenosyl-L-methionine + Cathine <=> S-Adenosyl-homocysteine + H+ + (+)-Pseudoephedrine (rxn12110, EC 2.1.1.-)
- S-Adenosyl-homocysteine + H+ + (+)-N-methylpseudoephedrine => S-Adenosyl-L-methionine + (+)-Pseudoephedrine (rxn58008)
Consumed in:
- NAD + (+)-Pseudoephedrine <=> NADH + H+ + (S)-2-methylamino-1-phenylpropan-1-one (rxn55250)